HNRPDL protein (gene HNRPDL, UniProt A4IF81, BMDBP01702)

Organism: Bos taurus
Type: enzyme
General function: Involved in nucleic acid binding

Associated metabolites
trans-Aconitic acid